Tab3: innate immunity interactions
Curated in InnateDB. Organism: Mus musculus.

TRAF2 interacts with Tab3 (physical association). coimmunoprecipitation, embryonic fibroblast cell line, PMID 19150425
Tab3 interacts with Map3k7 (physical association). anti bait coimmunoprecipitation, fibroblast, dermis, PMID 19955178; affinity chromatography technology, PMID 19955178; affinity chromatography technology, PMID 17384642
Tab3 physically interacts with Trim30a (physical interaction). anti tag coimmunoprecipitation, kidney cell line, PMID 18345001; coimmunoprecipitation, macrophage, ascites, PMID 18345001